A KEGG ortholog group

## Reactions catalysed
* (3S)-3-Hydroxy-L-enduracididine <=> Preguanitoxin (R13741)

## Pathways
* Biosynthesis of various other secondary metabolites (map00997)
* Metabolic pathways (map01100)
* Biosynthesis of secondary metabolites (map01110)

## Modules
* Guanitoxin biosynthesis, arginine => guanitoxin (M01067)

The ortholog described above: guanitoxin biosynthesis N-methyltransferase
KEGG ortholog K29194
Symbol: gntF
EC: 2.1.1.-

## Cross-references
* COG: COG2227

## References
* Lima ST et al. Biosynthesis of Guanitoxin Enables Global Environmental Detection in Freshwater Cyanobacteria. J Am Chem Soc 144:9372-9379 (2022) PMID:35583956
